Microplastics (part 1 of 3)
Mus musculus, Comparative Toxicogenomics Database, MeSH D000080545

Microplastics results in increased expression of mRNA:
- Bcl2a1a, Bcl2l1, Card14, Cd14, Cd40, Chuk, Cxcl1, Cxcl2, Icam1, Il1r1, Lta, Malt1, Nfkb2, Nfkbia, Pparg, Relb, Ticam1, Tnfaip3, Tnfrsf11a, Tnfsf11, Traf3, Trim25 (PMID 39608439)
- Adra2b, Chrna6, Hcrt, Mas1, P2rx3, Prlh, Sct, Tbxa2r (PMID 39340181)
- Ccl2, Fabp4, Slc27a1, G6pc1, Il1b, Tnf (PMID 38064261)

Microplastics analog results in decreased expression of mRNA:
- Atp1a3, Cyp11a1, Cyp17a1, Ffar1, Gabrd, Gnrh1, Gys1, Hsd3b6, Kiss1, Klk1b21, Klk1b22, Klk1b24, Lhcgr, Mmp2, Mrap, Npy4r, Oxt, Oxtr, Prkcg, Star, Tshr, Ucn3, Vegfd (PMID 39340181)
- Acox1, Cpt1b (PMID 39864238)

Microplastics results in decreased expression of mRNA:
- Edaradd, Gadd45b, Gadd45g, Lyn, Map3k14, Runx2, Sp7, Tab1, Tnfrsf1a, Vcam1 (PMID 39608439)
- Gabrd, Gnrh1, Kiss1, Npy4r, Oxt, Tshr, Ucn3 (PMID 39340181)
- Cidea, Cox7a1, Pparg, Ppargc1a, Ucp1 (PMID 38064261)
- Hsd17b1 (PMID 37848122)

Microplastics analog results in increased expression of mRNA:
- Adra2b, Chrna6, Hcrt, Mas1, Npy, P2rx3, Prlh, Sct (PMID 39340181)
- Cxcl15, Fasn, Il1b, Il6, Scd1, Tnf (PMID 39864238)

Microplastics results in increased expression of protein:
- Acta2, Adgre1, Col1a2, Fn1, Got1, Gpt, Ppp2ca, Wnt1 (PMID 38064261)
- Acp5, Tnf, Tnfsf11 (PMID 39608439)
- Bax (PMID 37848122)

Microplastics analog results in increased expression of protein:
- Cdkn2a, Glb1, Gpt, Hmox1, Nfe2l2, Ptgs2 (PMID 39864238)

Microplastics results in decreased expression of protein:
- Sod1, Ucp1 (PMID 38064261)
- Alpl (PMID 39608439)

Microplastics results in decreased phosphorylation of protein:
- Hnf4a, Prkaa1 (PMID 38064261)

Microplastics analog results in decreased expression of protein:
- Gpx4 (PMID 39864238)

Microplastics results in increased phosphorylation of protein:
- Rela (PMID 39608439)

Interactions in context:
- [Microplastics results in increased abundance of Polystyrenes] which results in decreased expression of ABHD2 mRNA (PMID 36167205)
- [Microplastics results in increased abundance of Polystyrenes] which results in decreased expression of ACOT1 mRNA (PMID 36167205)
- [Microplastics results in increased abundance of Polystyrenes] which results in decreased expression of ACOT3 mRNA (PMID 36167205)
- [Microplastics results in increased abundance of Polystyrenes] which results in decreased expression of ACOT4 mRNA (PMID 36167205)
- [Polystyrenes results in increased abundance of Microplastics] which results in decreased expression of ACOX1 mRNA (PMID 39864238)
- [Microplastics results in increased abundance of Polystyrenes] which results in increased expression of ACP3 mRNA (PMID 36167205)
- 3-(4-methylphenylsulfonyl)-2-propenenitrile inhibits the reaction [Microplastics results in increased expression of ACP5 protein] (PMID 39608439)
- [Microplastics results in increased abundance of Polystyrenes] which results in decreased expression of ACSL1 mRNA (PMID 36167205)
- [Polystyrenes results in increased abundance of Microplastics] which results in increased expression of ACSL4 protein (PMID 39532264)
- [Microplastics results in increased abundance of Polystyrenes analog] which results in increased expression of ACTA2 mRNA (PMID 39053876)
- [Microplastics results in increased abundance of Polystyrenes] which results in increased expression of ACTA2 mRNA (PMID 39053876)
- [Microplastics results in increased abundance of Polystyrenes] which results in increased expression of ADARB1 mRNA (PMID 36167205)
- [Microplastics results in increased abundance of Polystyrenes] which results in increased expression of ADGRE1 mRNA (PMID 36167205)
- [Microplastics results in increased abundance of Polystyrenes] which results in increased expression of ADORA1 mRNA (PMID 36167205)
- [Microplastics results in increased abundance of Polystyrenes] which results in increased expression of ALDH1B1 mRNA (PMID 36167205)
- [Microplastics results in increased abundance of Polystyrenes] which results in decreased expression of AMD1 mRNA (PMID 36167205)
- [Microplastics results in increased abundance of Polystyrenes] which results in increased expression of AMDHD1 mRNA (PMID 36167205)
- [Microplastics results in increased abundance of Polystyrenes] which results in decreased expression of ANGPTL8 mRNA (PMID 36167205)
- [Microplastics results in increased abundance of Polystyrenes] which results in increased expression of ANK3 mRNA (PMID 36167205)
- [Microplastics results in increased abundance of Polystyrenes] which results in increased expression of AQP8 mRNA (PMID 36167205)
- [[Polystyrenes results in increased abundance of Microplastics] which co-treated with Diethylhexyl Phthalate] results in decreased expression of AQP9 mRNA (PMID 36174316)
- [Polystyrenes results in increased abundance of Microplastics] which results in decreased expression of ARG1 mRNA (PMID 39532264)
- [Microplastics results in increased abundance of Polystyrenes] which results in increased expression of ARL4D mRNA (PMID 36167205)
- [Microplastics results in increased abundance of Polystyrenes] which results in decreased expression of ATP2A2 mRNA (PMID 36167205)
- [Microplastics results in increased abundance of Polystyrenes] which results in decreased expression of ATP6-PS mRNA (PMID 36167205)
- [Microplastics results in increased abundance of Polystyrenes] which results in decreased expression of ATXN1 mRNA (PMID 36167205)
- [Microplastics results in increased abundance of Polystyrenes] which results in increased expression of AXL mRNA (PMID 36167205)
- [Microplastics results in increased abundance of Polystyrenes] which results in decreased expression of BAG3 mRNA (PMID 36167205)
- [Microplastics co-treated with cyanoginosin LR] results in increased expression of BAX protein (PMID 37848122)
- [Polystyrenes results in increased abundance of Microplastics] which results in increased expression of BAX mRNA (PMID 38735450)
- [Polystyrenes results in increased abundance of Microplastics] which results in increased expression of BAX protein (PMID 38735450)
- [Polystyrenes results in increased abundance of Microplastics] which results in decreased expression of BCL2 mRNA (PMID 38735450)
- [Polystyrenes results in increased abundance of Microplastics] which results in decreased expression of BCL2 protein (PMID 38735450)
- [Microplastics results in increased abundance of Polystyrenes] which results in increased expression of BMF mRNA (PMID 36167205)
- [Microplastics results in increased abundance of Polystyrenes] which results in decreased expression of BNIP3 mRNA (PMID 36167205)
- [Microplastics results in increased abundance of Polystyrenes] which results in increased expression of C1QA mRNA (PMID 36167205)
- [Microplastics results in increased abundance of Polystyrenes] which results in increased expression of C1QC mRNA (PMID 36167205)
- [Microplastics results in increased abundance of Polystyrenes] which results in decreased expression of CACYBP mRNA (PMID 36167205)
- [Microplastics results in increased abundance of Polystyrenes] which results in increased expression of CALCOCO1 mRNA (PMID 36167205)
- [lead acetate results in increased abundance of Lead] promotes the reaction [[Microplastics results in increased abundance of [Polyvinyl Chloride co-treated with Polyethylene]] which results in decreased expression of CAT protein] (PMID 38180308)
- [Microplastics results in increased abundance of Polystyrenes] which results in decreased activity of CAT protein (PMID 39967350)
- [[Microplastics results in increased abundance of [Polyvinyl Chloride co-treated with Polyethylene]] co-treated with [lead acetate results in increased abundance of Lead]] results in decreased expression of CAT protein (PMID 38180308)
- [Microplastics results in increased abundance of [Polyvinyl Chloride co-treated with Polyethylene]] promotes the reaction [[lead acetate results in increased abundance of Lead] which results in decreased expression of CAT protein] (PMID 38180308)
- [Microplastics results in increased abundance of [Polyvinyl Chloride co-treated with Polyethylene]] which results in decreased expression of CAT protein (PMID 38180308)
- [Microplastics results in increased abundance of Polystyrenes] which results in decreased expression of CCDC86 mRNA (PMID 36167205)
- [Microplastics results in increased abundance of Polystyrenes] which results in increased expression of CD163 mRNA (PMID 36167205)
- [Microplastics results in increased abundance of Polystyrenes] which results in increased expression of CD74 mRNA (PMID 36167205)
- [Microplastics results in increased abundance of Polystyrenes] which results in increased expression of CDC14B mRNA (PMID 36167205)
- [Microplastics results in increased abundance of Polystyrenes analog] which results in decreased expression of CDH1 protein (PMID 39053876)
- [Microplastics results in increased abundance of Polystyrenes] which results in decreased expression of CDH1 protein (PMID 39053876)
- [Microplastics results in increased abundance of Polystyrenes analog] which results in increased expression of CDKN1A protein (PMID 39053876)
- [Microplastics results in increased abundance of Polystyrenes] which results in increased expression of CDKN1A protein (PMID 39053876)
- [Polystyrenes results in increased abundance of Microplastics] which results in increased expression of CDKN2A protein (PMID 39864238)
- [Polypropylenes results in increased abundance of Microplastics] which results in increased expression of CEACAM20 protein (PMID 40042913)
- [Microplastics results in increased abundance of Polystyrenes] which results in increased expression of CECR2 mRNA (PMID 36167205)
- [[Polystyrenes results in increased abundance of Microplastics] which co-treated with Diethylhexyl Phthalate] results in decreased expression of CENPB mRNA (PMID 36174316)
- [Microplastics results in increased abundance of Polystyrenes] which results in decreased expression of CES1D mRNA (PMID 36167205)
- [Microplastics results in increased abundance of Polystyrenes] which results in increased expression of CHAC1 mRNA (PMID 36167205)
- [Microplastics results in increased abundance of Polystyrenes] which results in decreased expression of CHORDC1 mRNA (PMID 36167205)
- [Microplastics results in increased abundance of Polystyrenes] which results in decreased expression of CHRNA2 mRNA (PMID 36167205)
- [Polypropylenes results in increased abundance of Microplastics] which results in decreased expression of CLDN4 mRNA (PMID 40042913)
- [Microplastics results in increased abundance of Polystyrenes] which results in decreased expression of CLEC2D mRNA (PMID 36167205)
- [Microplastics results in increased abundance of Polystyrenes analog] which results in increased expression of COL1A1 mRNA (PMID 39053876)
- [Microplastics results in increased abundance of Polystyrenes] which results in increased expression of COL1A1 mRNA (PMID 39053876)
- [Microplastics results in increased abundance of Polystyrenes analog] which results in increased expression of COL3A1 mRNA (PMID 39053876)
- [Microplastics results in increased abundance of Polystyrenes] which results in increased expression of COL3A1 mRNA (PMID 39053876)
- [Microplastics results in increased abundance of Polystyrenes] which results in increased expression of COL4A2 mRNA (PMID 36167205)
- [Microplastics results in increased abundance of Polystyrenes] which results in decreased expression of COX1 mRNA (PMID 36167205)
- [Microplastics results in increased abundance of Polystyrenes] which results in decreased expression of COX3 mRNA (PMID 36167205)
- [Polystyrenes results in increased abundance of Microplastics] which results in decreased expression of CPT1B mRNA (PMID 39864238)
- [Microplastics results in increased abundance of Polystyrenes] which results in decreased expression of CRAT mRNA (PMID 36167205)
- [Microplastics results in increased abundance of Polystyrenes] which results in decreased expression of CRELD2 mRNA (PMID 36167205)
- [[Polystyrenes results in increased abundance of Microplastics] which co-treated with Diethylhexyl Phthalate] results in decreased expression of CRISP1 mRNA (PMID 36174316)
- [Microplastics results in increased abundance of Polystyrenes] which results in decreased expression of CRLS1 mRNA (PMID 36167205)
- [Polyethylenes results in increased abundance of Microplastics] which results in increased expression of CRP protein (PMID 40042913)
- [Polypropylenes results in increased abundance of Microplastics] which results in increased expression of CRP protein (PMID 40042913)
- [Microplastics results in increased abundance of Polystyrenes] which results in decreased expression of CRYBG3 mRNA (PMID 36167205)
- [Microplastics results in increased abundance of Polystyrenes] which results in increased expression of CSF1R mRNA (PMID 36167205)
- [Microplastics results in increased abundance of Polystyrenes] which results in increased expression of CTDSP2 mRNA (PMID 36167205)
- [Microplastics results in increased abundance of Polystyrenes analog] which results in increased expression of CTNNB1 protein (PMID 39053876)
- [Microplastics results in increased abundance of Polystyrenes] which results in increased expression of CTNNB1 protein (PMID 39053876)
- Microplastics results in increased expression of and results in increased phosphorylation of CTNNB1 protein (PMID 38064261)
- [Polystyrenes results in increased abundance of Microplastics] which results in increased expression of CXCL1 mRNA (PMID 39532264)
- [Polystyrenes results in increased abundance of Microplastics] which results in increased expression of CXCL15 mRNA (PMID 39864238)
- [cyanoginosin LR co-treated with Microplastics] results in decreased expression of CYP11A1 mRNA (PMID 37848122)
- [cyanoginosin LR co-treated with Microplastics] results in decreased expression of CYP17A1 mRNA (PMID 37848122)
- [Microplastics results in increased abundance of Polystyrenes] which results in decreased expression of CYP2C40 mRNA (PMID 36167205)
- [Microplastics results in increased abundance of Polystyrenes] which results in decreased expression of CYP2C67 mRNA (PMID 36167205)
- [Microplastics results in increased abundance of Polystyrenes] which results in decreased expression of CYP2C68 mRNA (PMID 36167205)
- [Microplastics results in increased abundance of Polystyrenes] which results in decreased expression of CYP2C69 mRNA (PMID 36167205)
- [Microplastics results in increased abundance of Polystyrenes] which results in decreased expression of CYP2E1 mRNA (PMID 36167205)
- [Microplastics results in increased abundance of Polystyrenes] which results in decreased expression of CYP4A10 mRNA (PMID 36167205)
- [Microplastics results in increased abundance of Polystyrenes] which results in decreased expression of CYP4A12B mRNA (PMID 36167205)
- [Microplastics results in increased abundance of Polystyrenes] which results in decreased expression of CYP4A31 mRNA (PMID 36167205)
- [Microplastics results in increased abundance of Polystyrenes] which results in decreased expression of CYP4A32 mRNA (PMID 36167205)
- [Microplastics results in increased abundance of Polystyrenes] which results in decreased expression of CYTB mRNA (PMID 36167205)
- [Microplastics results in increased abundance of Polystyrenes] which results in increased expression of DBP mRNA (PMID 36167205)
- [Microplastics results in increased abundance of Polystyrenes] which results in decreased expression of DDIT3 mRNA (PMID 36167205)
- [Microplastics results in increased abundance of Polystyrenes] which results in increased expression of DEPP1 mRNA (PMID 36167205)
- [Microplastics results in increased abundance of Polystyrenes] which results in increased expression of DMPK mRNA (PMID 36167205)
- [Microplastics results in increased abundance of Polystyrenes] which results in decreased expression of DNAJB1 mRNA (PMID 36167205)
- [Microplastics results in increased abundance of Polystyrenes] which results in decreased expression of DNAJB9 mRNA (PMID 36167205)
- [Microplastics results in increased abundance of Polystyrenes] which results in decreased expression of DNAJC3 mRNA (PMID 36167205)
- [Microplastics results in increased abundance of Polystyrenes] which results in decreased expression of DUSP1 mRNA (PMID 36167205)
- [Microplastics results in increased abundance of Polystyrenes] which results in decreased expression of DUSP6 mRNA (PMID 36167205)
- [Microplastics results in increased abundance of Polystyrenes] which results in increased expression of DYRK1B mRNA (PMID 36167205)
- [Microplastics results in increased abundance of Polystyrenes] which results in increased expression of EDF1 mRNA (PMID 36167205)
- [Microplastics results in increased abundance of Polystyrenes] which results in increased expression of EGR1 mRNA (PMID 36167205)
- [Microplastics results in increased abundance of Polystyrenes] which results in decreased expression of EIF1A mRNA (PMID 36167205)
- [Microplastics results in increased abundance of Polystyrenes] which results in increased expression of ERBB3 mRNA (PMID 36167205)
- [Microplastics results in increased abundance of Polystyrenes] which results in increased expression of ETFB mRNA (PMID 36167205)
- [Microplastics results in increased abundance of Polystyrenes] which results in increased expression of FABP1 mRNA (PMID 36167205)
- 3-(4-methylphenylsulfonyl)-2-propenenitrile inhibits the reaction [Microplastics results in decreased expression of FABP4 mRNA] (PMID 39608439)
- [Microplastics results in increased abundance of Polystyrenes] which results in increased expression of FADS3 mRNA (PMID 36167205)
- [Microplastics results in increased abundance of Polystyrenes] which results in decreased expression of FAM98A mRNA (PMID 36167205)
- [Polystyrenes results in increased abundance of Microplastics] which results in increased expression of FASN mRNA (PMID 39864238)
- [Microplastics results in increased abundance of Polystyrenes] which results in increased expression of FBF1 mRNA (PMID 36167205)
- [Microplastics results in increased abundance of Polystyrenes] which results in decreased expression of FICD mRNA (PMID 36167205)
- [Microplastics results in increased abundance of Polystyrenes] which results in increased expression of FKBP2 mRNA (PMID 36167205)
- [Microplastics results in increased abundance of Polystyrenes analog] which results in increased expression of FN1 mRNA (PMID 39053876)
- [Microplastics results in increased abundance of Polystyrenes] which results in increased expression of FN1 mRNA (PMID 39053876)
- [Microplastics results in increased abundance of Polystyrenes] which results in increased expression of FNIP2 mRNA (PMID 36167205)
- [Polystyrenes results in increased abundance of Microplastics] which results in decreased expression of FTH1 mRNA (PMID 39532264)
- [Polystyrenes results in increased abundance of Microplastics] which results in decreased expression of FTH1 protein (PMID 39532264)
- [Polystyrenes results in increased abundance of Microplastics] which results in decreased expression of FTL mRNA (PMID 39532264)
- [Polystyrenes results in increased abundance of Microplastics] which results in decreased expression of FTL protein (PMID 39532264)
- [Microplastics results in increased abundance of Polystyrenes] which results in decreased expression of G0S2 mRNA (PMID 36167205)
- [Microplastics results in increased abundance of Polystyrenes] which results in decreased expression of GDE1 mRNA (PMID 36167205)
- [Polystyrenes results in increased abundance of Microplastics] which results in decreased expression of GFRA1 mRNA (PMID 38735450)
- [Microplastics results in increased abundance of Polystyrenes analog] which results in increased expression of GLB1 protein (PMID 39053876)
- [Microplastics results in increased abundance of Polystyrenes] which results in increased expression of GLB1 protein (PMID 39053876)
- [Polystyrenes results in increased abundance of Microplastics] which results in increased expression of GLB1 protein (PMID 39864238)
- [Microplastics results in increased abundance of Polystyrenes] which results in decreased expression of GMPS mRNA (PMID 36167205)
- [Microplastics results in increased abundance of Polystyrenes] which results in increased expression of GNAT1 mRNA (PMID 36167205)
- [Microplastics results in increased abundance of Polystyrenes] which results in decreased expression of GNL3 mRNA (PMID 36167205)
- [Microplastics results in increased abundance of Polystyrenes] which results in increased expression of GPT protein (PMID 39967350)
- [[Microplastics results in increased abundance of [Polyvinyl Chloride co-treated with Polyethylene]] co-treated with [lead acetate results in increased abundance of Lead]] results in increased expression of GPT protein (PMID 38180308)
- [Polystyrenes results in increased abundance of Microplastics] which results in increased expression of GPT protein (PMID 39864238)
- [Polystyrenes results in increased abundance of Microplastics] which results in decreased expression of GPX1 mRNA (PMID 39532264)
- [Polystyrenes results in increased abundance of Microplastics] which results in decreased expression of GPX4 protein (PMID 39532264, 39864238)
- [Microplastics results in increased abundance of Polystyrenes] which results in increased expression of H2-AB1 mRNA (PMID 36167205)
- [Microplastics results in increased abundance of Polystyrenes analog] which results in increased expression of H2AX protein (PMID 39053876)
- [Microplastics results in increased abundance of Polystyrenes] which results in decreased expression of H2AX mRNA (PMID 36167205)
- [Microplastics results in increased abundance of Polystyrenes] which results in increased expression of H2AX protein (PMID 39053876)
- [Microplastics results in increased abundance of Polystyrenes] which results in decreased expression of HACL1 mRNA (PMID 36167205)
- [Microplastics results in increased abundance of Polystyrenes] which results in increased expression of HAL mRNA (PMID 36167205)
- [Microplastics results in increased abundance of Polystyrenes] which results in decreased expression of HBA-A2 mRNA (PMID 36167205)
- [Microplastics results in increased abundance of Polystyrenes] which results in decreased expression of HERPUD1 mRNA (PMID 36167205)
- [[Microplastics results in increased abundance of [Polyvinyl Chloride co-treated with Polyethylene]] co-treated with [lead acetate results in increased abundance of Lead]] results in decreased expression of HMOX1 mRNA (PMID 38180308)
- [[Microplastics results in increased abundance of [Polyvinyl Chloride co-treated with Polyethylene]] co-treated with [lead acetate results in increased abundance of Lead]] results in decreased expression of HMOX1 protein (PMID 38180308)
- [Microplastics results in increased abundance of [Polyvinyl Chloride co-treated with Polyethylene]] promotes the reaction [[lead acetate results in increased abundance of Lead] which results in decreased expression of HMOX1 mRNA] (PMID 38180308)
- [Microplastics results in increased abundance of [Polyvinyl Chloride co-treated with Polyethylene]] promotes the reaction [[lead acetate results in increased abundance of Lead] which results in decreased expression of HMOX1 protein] (PMID 38180308)
- [Polystyrenes results in increased abundance of Microplastics] which results in increased expression of HMOX1 protein (PMID 39864238)
- [cyanoginosin LR co-treated with Microplastics] results in decreased expression of HSD17B1 mRNA (PMID 37848122)
- [Microplastics results in increased abundance of Polystyrenes] which results in decreased expression of HSD17B11 mRNA (PMID 36167205)
- [cyanoginosin LR co-treated with Microplastics] results in decreased expression of HSD3B1 mRNA (PMID 37848122)
- [Microplastics results in increased abundance of Polystyrenes] which results in increased expression of HSD3B3 mRNA (PMID 36167205)
- [Microplastics results in increased abundance of Polystyrenes] which results in decreased expression of HSDL2 mRNA (PMID 36167205)
- [Microplastics results in increased abundance of Polystyrenes] which results in decreased expression of HSP90AA1 mRNA (PMID 36167205)
- [Microplastics results in increased abundance of Polystyrenes] which results in decreased expression of HSP90AB1 mRNA (PMID 36167205)
- [Microplastics results in increased abundance of Polystyrenes] which results in decreased expression of HSPA5 mRNA (PMID 36167205)
- [Microplastics results in increased abundance of Polystyrenes] which results in decreased expression of HSPA8 mRNA (PMID 36167205)
- [Microplastics results in increased abundance of Polystyrenes] which results in decreased expression of HSPB1 mRNA (PMID 36167205)
- [Microplastics results in increased abundance of Polystyrenes] which results in decreased expression of HSPH1 mRNA (PMID 36167205)
- [Microplastics results in increased abundance of Polystyrenes] which results in increased expression of HYKK mRNA (PMID 36167205)
- [Microplastics results in increased abundance of Polystyrenes] which results in increased expression of IGFBP5 mRNA (PMID 36167205)
- [Microplastics results in increased abundance of Polystyrenes] which results in increased expression of and results in increased secretion of IL10 protein (PMID 39265698)
- [Polypropylenes results in increased abundance of Microplastics] which results in increased expression of IL10 protein (PMID 40042913)
